# 2''-Adenylylgentamicin A
KEGG compound C18136

[Properties]
  Formula: C28H48N9O16P
  Exact mass: 797.2957
  Mol weight: 797.71

[Reactions]
  ATP + Gentamicin A <=> Diphosphate + 2''-Adenylylgentamicin A (R09047, EC 2.7.7.46)

[Cross-references]
  PubChem: 96024353
  ChEBI: 81533
